Citric acid = Isocitric acid ( Citrate cycle )

Organism: Homo sapiens
Source: INOH (Pathway Commons 12) MI0022079

Steps in order:

Step 1. Lyase process
Inputs: Isocitric acid
Outputs: H2O + cis-Aconitic acid
Location: cell
Catalysed by: ACO1 | ACO2
Follows, from another pathway: NAD+ + Isocitric acid = NADH + 2-Oxo-glutaric acid + CO2 ( Citrate cycle )
Followed by: step 2

Step 2. Lyase process
Inputs: H2O + cis-Aconitic acid
Outputs: Citric acid
Location: cell
Catalysed by: ACO1 | ACO2

Genes (2): ACO1, ACO2